samar (PW064702)

Organism: Homo sapiens
Category: Physiological

Description
using Immunofluorescence for breast cancer

Proteins
5'-nucleotidase (NT5E, P21589)